Organism: Homo sapiens
Source: miRTarBase
Content: experimentally tested microRNA to target interactions; genes are those of the organism named

Repressed targets with strong evidence (2):
- HOXA5 (homeobox A5): Luciferase reporter assay, Western blotting, qRT-PCR; PMID 33986868
- NFKBIA (NFKB inhibitor alpha): Luciferase reporter assay, Microarray, qRT-PCR, Western blot; PMID 26446987

Weak evidence from HITS-CLIP, PMID 21572407 (1):
THAP6

Weak evidence from HITS-CLIP, PMID 23313552 (2):
GLG1, USP37

Weak evidence from HITS-CLIP, PMID 23824327 (1):
PPIL4

Weak evidence from PAR-CLIP, PMID 20371350 (1):
ZNF813

Weak evidence from PAR-CLIP, PMID 21572407 (3):
ATP8B3, GATA6, STC2

Weak evidence from PAR-CLIP, PMID 22012620 (1):
- CASP16P (caspase 16, pseudogene)

Weak evidence from PAR-CLIP, PMID 23446348 (2):
- ADRM1 (ADRM1 26S proteasome ubiquitin receptor)
- ARHGDIA (Rho GDP dissociation inhibitor alpha)

Weak evidence from PAR-CLIP, PMID 23592263 (1):
GNB1

Weak evidence from PAR-CLIP, PMID 26701625 (1):
SBK1

microRNA: hsa-miR-891a-5p
